Type: peptide

Targets:
- AMY1 receptor [CALCR|RAMP1] (antagonist; pKB 7.8; human; PMID 15692146)
- AMY3 receptor [CALCR|RAMP3] (antagonist; pKB 7.9; human; PMID 15692146)
- CT receptor [CALCR] (antagonist; pKB 8.2; human; PMID 15692146)
- CT receptor [CALCR] (antagonist; pKi 8.2; human; PMID 15692146)

Ligand: calcitonin-(8-32) (salmon)